CD37 (CD37 molecule)
Homo sapiens, PhosphoSitePlus regulatory sites

Protein type: Membrane protein, integral; Membrane protein, multi-pass
UniProt: P11049

Modified sites with a known effect (1):
- Y274 phosphorylation: CRNLDHVyNRLARYR | process: apoptosis, inhibited; signaling pathway regulation | PMID 22624718
